Pathway figure: AKNL2 interactome reveals associations with the SUMOylation machinery in Arabidopsis
Paper: The C-terminal SUMOylation-dependent regulation of αKNL2 governs its centromere targeting and interaction with CENH3. Manikandan Kalidass, et al. Plant Commun. 2026 Feb 09;7(2). PMC12903445, F1
Possible Homo sapiens genes, matched automatically to the figure's text: SUMO3, SUMO1, SUMO2, SUMO4, APC2, CDC20, SAE1

Caption: The αKNL2 interactome reveals associations with the SUMOylation machinery in Arabidopsis.(A) Schematic illustration of the domain organization of the αKNL2 protein (aa 1–598), highlighting its N-terminal (αKNL2-N, aa 1–363) and C-terminal (αKNL2-C, aa 364–598) regions. The SANTA domain (purple box) is located in the N-terminal region, and the C-terminal region contains the conserved CENPC-k motif (green).(B) Protein–protein interaction network for αKNL2 generated from Y2H library screening and AP–MS results. Rectangular boxes represent αKNL2 interactors grouped by functional annotations. Interactors identified through AP–MS are shown in yellow boxes, whereas those identified via Y2H are displayed in colored boxes. Proteins in blue boxes, identified through STRING, were used to connect pathways but were not identified as αKNL2 interactors. The network was constructed using STRING and Cytoscape software.(C) Sequencing analysis of αKNL2-C clones from the Y2H screening identified ULP1d as an interactor
